Pyruvate fermentation to lactate in Corynebacterium jeikeium (strain K411)

Class: Fermentation

Sub-pathway: (S)-lactate from pyruvate
Step 1 of 1: L-lactate dehydrogenase, gene ldh (jk0113), UniProt Q4JY42, EC 1.1.1.27
  (S)-lactate + NAD(+) = pyruvate + NADH + H(+) [RHEA:23444]
  Regulation: Allosterically activated by fructose 1,6-bisphosphate (FBP).
  Location: Cytoplasm
  Evidence for the pathway: by sequence model
